AFF4: pathway-derived functional interactions
Reactome functional interaction network. Organism: Homo sapiens.

AFF4 is acted on by [catalysis, same complex, shared input] CCNK, CCNT1, CCNT2, CDK9.
AFF4 is acted on by [expression control] ATF3.
AFF4 is functionally linked, without direction, to [same complex, shared input] CCNH, CDC73, CDK7, CTDP1, CTR9, EAF1, EAF2, ELL, ELOA, ELOA2, ELOB, ELOC, ERCC2, ERCC3, GTF2F1, GTF2F2, GTF2H1, GTF2H2, GTF2H3, GTF2H4, GTF2H5, IWS1, LEO1, MLLT1, MLLT3, MNAT1, NELFA, NELFB, NELFCD, NELFE, PAF1, POLR2A, POLR2B, POLR2C, POLR2D, POLR2E, POLR2F, POLR2G, POLR2H, POLR2I, POLR2J, POLR2K, POLR2L, RTF1, SKIC8, SSRP1, SUPT16H, SUPT4H1, SUPT5H, SUPT6H, TCEA1.
AFF4 is functionally linked, without direction, to [shared input] NCBP1, NCBP2.